Curated chemical-gene interactions, Comparative Toxicogenomics Database
Organism: Homo sapiens

The compound results in decreased activity of protein:
- MAOA (PMID 2296014)

Compound: carnegine (MeSH C585428)
